Candidate Homo sapiens genes, from OCR of the figure and alias matching: SOCS1, SRC, ACE, ME2, STAT3, CD80, CD86, CXCL10, TNF, MMP2, TWIST1, MCL1, MYC, HIF1A, PIAS3, MIR1181, MIR1299, MIR5100, PVT1, HAGLROS, SNHG17, DUXAP8

Caption: The domain structure and signaling pathway of STAT3. a Schematic domain structure of STAT3. STAT3 is characterized by the presence of six different functional domains, including an amino-terminal domain (NTD) for cooperative binding of STAT proteins to multiple consensus DNA sites, a coiled-coil domain (CCD) for recruitment of STAT3 to the receptor as well as subsequent phosphorylation, dimerization and nuclear translocation, a DNA-binding domain (DBD) for recognizing and binding to a specific consensus DNA sequence, a linker domain for connecting the DBD with the SRC homology 2 (SH2) domain, a SH2 domain for recruitment and activation as well as dimerization of the STAT3 molecule by interacting with phosphorylated tyrosine residues in the opposing subunit, and a carboxyl-terminal transactivation domain (TAD). b STAT3 signaling pathway. STAT3 is activated by upstream growth factor kinases and cytokine receptors. Non-receptor tyrosine kinases such as SRC and ABL can also lead to constitutive activation of STAT3. Phosphorylated STAT3 dimerizes and translocates to nucleus, which causes the transcription of target genes including immunosuppression, angiogenesis, metastasis, proliferation and survival. The signaling pathway can be inhibited by SOCS proteins, PIAS proteins, and protein tyrosine phosphatases (PTPases), etc. c Interplay between noncoding RNAs and STAT3 signaling pathway. On the one hand, miRNAs and lncRNAs can regulate STAT3 activation through not only directly targeting STAT3, but also targeting the components of the STAT3 signaling pathway, such as IL-6, JAK2, SOCS1 and PIAS3; CircRNAs usually regulate STAT3 by acting as sponges for miRNAs. On the other hand, STAT3 is able to regulate miRNAs and lncRNAs expression in many ways.
Paper: Targeting STAT3 in Cancer Immunotherapy. Sailan Zou, et al. Mol Cancer. 2020;19:145. PMC7513516, F1
Pathway figure: Domain structure and signaling pathway of STAT3
